Possible Homo sapiens genes, matched automatically to the figure's text: AHR, CYP1A1, AKT2
Possible Mus musculus genes, matched automatically to the figure's text: Ahr, Cyp1a1, Akt2

Caption: Pathological role of AhR/CYP1A1 in the pancreas: activation of AhR in the pancreatic islets upon exposure to ligands such as TCDD, leads to induction of CYP1A1, with subsequent generation of ROS and disruption of PKC and mitogen activated protein kinases (MAPK) signaling pathways, resulting in impaired insulin secretion and glucose intolerance within the islet. In addition, AhR–ARNT complexes formed in the pancreas also regulate the expression of specific genes, such as MODY-2 and Akt-2, which are critical to glucose metabolism and hemostasis. Created by bioRender.com
Paper: Insight into the physiological and pathological roles of the aryl hydrocarbon receptor pathway in glucose homeostasis, insulin resistance, and diabetes development. Tahseen S. Sayed, et al. Cell Mol Biol Lett. 2022;27:103. PMC9682773, F2
Pathway figure: Insight into the physiological and pathological roles of the aryl hydrocarbon receptor pathway in glucose homeostasis, insulin resistance, and diabetes development
